Relations of Homo sapiens CRIM1-DT in Comparative Toxicogenomics Database, through Pathway Commons

CRIM1-DT is affected by 17beta-estradiol [PMID 31614463]; S-(1,2-dichlorovinyl)-L-cysteine [PMID 35811015]; lipopolysaccharide [PMID 35811015].